Possible Homo sapiens genes, matched automatically to the figure's text: OLIG2, UGT8, SGMS1, ASPA, ASPNAT

Caption: Schematic shows the relationship between neuronal and oligodendrocyte metabolism. Potential signaling pathways mediated by NAA in oligodendrocytes. NAA is synthesized from aspartate and acetyl-CoA in neuronal mitochondria by the enzyme NAT8L. It is catabolized in oligodendrocytes by ASPA into aspartate and acetate. The resulting acetate can be converted to acetyl-CoA in the cytoplasm which is incorporated into myelin lipids (pathway shown by dotted lines). However, our data suggest the existence of a novel signaling pathway. In this pathway (shown by bold arrows), the products of NAA catabolism enter the TCA cycle and signal to the nucleus of oligodendrocytes. Acetate can be converted to acetyl-CoA and incorporated into lipids which can be oxidized to generate acetyl-CoA in mitochondria which then can enter the TCA cycle. Aspartate (L-Asp) can be converted to oxaloacetate by aspartate dehydrogenase and can also enter the TCA cycle. These products then alter levels of TCA cycle intermediates including α-ketoglutarate (α-KG). TCA cycle intermediates and metabolites measured including aspartate, citrate/isocitrate, α-KG, succinate, fumarate, and malate are shown. Increased α-KG can regulate histone demethylases resulting in changes in methylation of histone H3 which can then lead to changes in chromatin conformation and gene expression
Paper: The neuronal metabolite NAA regulates histone H3 methylation in oligodendrocytes and myelin lipid composition. N. K. Singhal, et al. Exp Brain Res. ;235(1):279-292. PMC5875422, F8
Pathway figure: Schematic shows the relationship between neuronal and oligodendrocyte metabolism
